SB 225002
organism not stated, Comparative Toxicogenomics Database, MeSH C112019

SB 225002 results in decreased activity of protein:
- CXCR2 (PMID 15831558)

Interactions in context:
- SB 225002 binds to and results in decreased activity of CXCR2 protein (PMID 15477226, 21330348)
